Thiamethoxam
Rattus norvegicus, Comparative Toxicogenomics Database, MeSH D000077922

Thiamethoxam results in decreased expression of mRNA:
- Cyp11a1, Cyp17a1, Hsd3b1, Scarb1, Star (PMID 34181816)
- Cat, Gpx1, Sod1 (PMID 36958429)

Thiamethoxam results in increased expression of mRNA:
- Il1b, Il6, Nos2, Tnf (PMID 36958429)
- Cyp19a1, Lhcgr (PMID 34181816)

Thiamethoxam results in decreased activity of protein:
- Cat, Gpx1, Sod1 (PMID 30621503)
- Gpt (PMID 29197058)

Thiamethoxam results in increased activity of protein:
- Alpl, Got1, Ldha (PMID 30621503)

Thiamethoxam results in increased expression of protein:
- Il1b, Tnf (PMID 36958429)

Thiamethoxam results in increased secretion of protein:
- Tnnt2 (PMID 30520268)

Interactions in context:
- [fenugreek seed meal results in increased abundance of Polysaccharides] inhibits the reaction [Thiamethoxam results in decreased activity of ALPL protein] (PMID 30621503)
- [fenugreek seed meal results in increased abundance of Polysaccharides] inhibits the reaction [Thiamethoxam results in decreased activity of CAT protein] (PMID 30621503)
- Plant Extracts inhibits the reaction [Thiamethoxam results in decreased activity of CAT protein] (PMID 34181816)
- Silymarin inhibits the reaction [Thiamethoxam results in decreased activity of CAT protein] (PMID 36958429)
- Silymarin inhibits the reaction [Thiamethoxam results in decreased expression of CAT mRNA] (PMID 36958429)
- Thiamethoxam results in increased activity of [NACHRALPHA1 protein co-treated with CHRNB2 protein] (PMID 16981889)
- Plant Extracts inhibits the reaction [Thiamethoxam results in decreased expression of CYP11A1 mRNA] (PMID 34181816)
- Plant Extracts inhibits the reaction [Thiamethoxam results in decreased expression of CYP17A1 mRNA] (PMID 34181816)
- Plant Extracts inhibits the reaction [Thiamethoxam results in increased expression of CYP19A1 mRNA] (PMID 34181816)
- [fenugreek seed meal results in increased abundance of Polysaccharides] inhibits the reaction [Thiamethoxam results in decreased activity of GOT1 protein] (PMID 30621503)
- [fenugreek seed meal results in increased abundance of Polysaccharides] inhibits the reaction [Thiamethoxam results in decreased activity of GPX1 protein] (PMID 30621503)
- Silymarin inhibits the reaction [Thiamethoxam results in decreased expression of GPX1 mRNA] (PMID 36958429)
- Plant Extracts inhibits the reaction [Thiamethoxam results in decreased expression of HSD3B1 mRNA] (PMID 34181816)
- Silymarin inhibits the reaction [Thiamethoxam results in increased expression of IL1B protein] (PMID 36958429)
- Silymarin inhibits the reaction [Thiamethoxam results in increased expression of IL6 mRNA] (PMID 36958429)
- [fenugreek seed meal results in increased abundance of Polysaccharides] inhibits the reaction [Thiamethoxam results in decreased activity of LDHA protein] (PMID 30621503)
- Plant Extracts inhibits the reaction [Thiamethoxam results in increased expression of LHCGR mRNA] (PMID 34181816)
- Silymarin inhibits the reaction [Thiamethoxam results in increased expression of NOS2 mRNA] (PMID 36958429)
- Plant Extracts inhibits the reaction [Thiamethoxam results in decreased expression of SCARB1 mRNA] (PMID 34181816)
- [fenugreek seed meal results in increased abundance of Polysaccharides] inhibits the reaction [Thiamethoxam results in decreased activity of SOD1 protein] (PMID 30621503)
- Silymarin inhibits the reaction [Thiamethoxam results in decreased expression of SOD1 mRNA] (PMID 36958429)
- Plant Extracts inhibits the reaction [Thiamethoxam results in decreased expression of STAR mRNA] (PMID 34181816)
- Silymarin inhibits the reaction [Thiamethoxam results in increased expression of TNF mRNA] (PMID 36958429)
- Silymarin inhibits the reaction [Thiamethoxam results in increased expression of TNF protein] (PMID 36958429)
- fenugreek seed meal inhibits the reaction [Thiamethoxam results in increased secretion of TNNT2 protein] (PMID 30520268)
- Polysaccharides inhibits the reaction [Thiamethoxam results in increased secretion of TNNT2 protein] (PMID 30520268)

Effects on cell and tissue processes:
- Thiamethoxam results in increased alkaline phosphatase activity (PMID 29197058)
- [fenugreek seed meal results in increased abundance of Polysaccharides] inhibits the reaction [Thiamethoxam results in increased apoptotic process], in Leukocytes (PMID 30621503)
- [fenugreek seed meal results in increased abundance of Polysaccharides] inhibits the reaction [Thiamethoxam results in increased apoptotic process], in Liver (PMID 30621503)
- Thiamethoxam results in increased apoptotic process, in Liver (PMID 30621503)
- Thiamethoxam results in increased apoptotic process, in Leukocytes (PMID 30621503)
- [fenugreek seed meal results in increased abundance of Polysaccharides] inhibits the reaction [Thiamethoxam results in increased cellular extravasation], in Leukocytes (PMID 30621503)
- Thiamethoxam results in increased cellular extravasation, in Leukocytes (PMID 30621503)
- fenugreek seed meal inhibits the reaction [Thiamethoxam results in decreased cholesterol homeostasis], in Plasma (PMID 30520268)
- fenugreek seed meal inhibits the reaction [[Thiamethoxam results in decreased cholesterol homeostasis] which results in increased abundance of Cholesterol], in Plasma (PMID 30520268)
- fenugreek seed meal inhibits the reaction [[Thiamethoxam results in decreased cholesterol homeostasis] which results in increased abundance of Cholesterol, LDL], in Plasma (PMID 30520268)
- Polysaccharides inhibits the reaction [Thiamethoxam results in decreased cholesterol homeostasis], in Plasma (PMID 30520268)
- Polysaccharides inhibits the reaction [[Thiamethoxam results in decreased cholesterol homeostasis] which results in increased abundance of Cholesterol], in Plasma (PMID 30520268)
- Polysaccharides inhibits the reaction [[Thiamethoxam results in decreased cholesterol homeostasis] which results in increased abundance of Cholesterol, LDL], in Plasma (PMID 30520268)
- Thiamethoxam results in decreased cholesterol homeostasis, in Plasma (PMID 30520268)
- [Thiamethoxam results in decreased cholesterol homeostasis] which results in increased abundance of Cholesterol, in Plasma (PMID 30520268)
- [Thiamethoxam results in decreased cholesterol homeostasis] which results in increased abundance of Cholesterol, LDL, in Plasma (PMID 30520268)
- fenugreek seed meal inhibits the reaction [[Thiamethoxam results in decreased tissue homeostasis] which results in increased creatine kinase activity], in Plasma (PMID 30520268)
- Polysaccharides inhibits the reaction [[Thiamethoxam results in decreased tissue homeostasis] which results in increased creatine kinase activity], in Plasma (PMID 30520268)
- [Thiamethoxam results in decreased tissue homeostasis] which results in increased creatine kinase activity, in Plasma (PMID 30520268)
- Thiamethoxam results in increased detection of oxidative stress, in Cerebral Cortex (PMID 36958429)
- [Thiamethoxam results in increased detection of oxidative stress] which results in decreased expression of CAT mRNA, in Cerebral Cortex (PMID 36958429)
- [Thiamethoxam results in increased detection of oxidative stress] which results in decreased expression of GPX1 mRNA, in Cerebral Cortex (PMID 36958429)
- [Thiamethoxam results in increased detection of oxidative stress] which results in decreased expression of SOD1 mRNA, in Cerebral Cortex (PMID 36958429)
- vinpocetine inhibits the reaction [[Thiamethoxam results in increased detection of oxidative stress] which results in decreased expression of CAT mRNA], in Cerebral Cortex (PMID 36958429)
- vinpocetine inhibits the reaction [[Thiamethoxam results in increased detection of oxidative stress] which results in decreased expression of GPX1 mRNA], in Cerebral Cortex (PMID 36958429)
- vinpocetine inhibits the reaction [[Thiamethoxam results in increased detection of oxidative stress] which results in decreased expression of SOD1 mRNA], in Cerebral Cortex (PMID 36958429)
- fenugreek seed meal inhibits the reaction [Thiamethoxam results in increased DNA catabolic process, endonucleolytic], in Heart (PMID 30520268)
- Polysaccharides inhibits the reaction [Thiamethoxam results in increased DNA catabolic process, endonucleolytic], in Heart (PMID 30520268)
- Thiamethoxam results in increased DNA catabolic process, endonucleolytic, in Heart (PMID 30520268)
- fenugreek seed meal inhibits the reaction [Thiamethoxam results in increased glutathione metabolic process], in Heart (PMID 30520268)
- fenugreek seed meal inhibits the reaction [[Thiamethoxam results in increased glutathione metabolic process] which results in decreased abundance of Glutathione], in Heart (PMID 30520268)
- Plant Extracts inhibits the reaction [[Thiamethoxam affects glutathione metabolic process] which results in decreased abundance of Glutathione], in Serum (PMID 34181816)
- Polysaccharides inhibits the reaction [Thiamethoxam results in increased glutathione metabolic process], in Heart (PMID 30520268)
- Polysaccharides inhibits the reaction [[Thiamethoxam results in increased glutathione metabolic process] which results in decreased abundance of Glutathione], in Heart (PMID 30520268)
- Thiamethoxam affects glutathione metabolic process, in Testis (PMID 34181816)
- [Thiamethoxam affects glutathione metabolic process] which results in decreased abundance of Glutathione, in Testis (PMID 34181816)
- Thiamethoxam results in increased glutathione metabolic process, in Heart (PMID 30520268)
- [Thiamethoxam results in increased glutathione metabolic process] which results in decreased abundance of Glutathione, in Heart (PMID 30520268)
- fenugreek seed meal inhibits the reaction [[Thiamethoxam results in decreased tissue homeostasis] which results in increased lactate dehydrogenase activity], in Plasma (PMID 30520268)
- Polysaccharides inhibits the reaction [[Thiamethoxam results in decreased tissue homeostasis] which results in increased lactate dehydrogenase activity], in Plasma (PMID 30520268)
- [Thiamethoxam results in decreased tissue homeostasis] which results in increased lactate dehydrogenase activity, in Plasma (PMID 30520268)
- Thiamethoxam results in increased lactate dehydrogenase activity (PMID 29197058)
- fenugreek seed meal inhibits the reaction [[Thiamethoxam results in increased positive regulation of transferase activity] which results in increased L-aspartate:2-oxoglutarate aminotransferase activity], in Plasma (PMID 30520268)
- Polysaccharides inhibits the reaction [[Thiamethoxam results in increased positive regulation of transferase activity] which results in increased L-aspartate:2-oxoglutarate aminotransferase activity], in Plasma (PMID 30520268)
- Thiamethoxam results in increased L-aspartate:2-oxoglutarate aminotransferase activity (PMID 29197058)
- [Thiamethoxam results in increased positive regulation of transferase activity] which results in increased L-aspartate:2-oxoglutarate aminotransferase activity, in Plasma (PMID 30520268)
- [fenugreek seed meal results in increased abundance of Polysaccharides] inhibits the reaction [Thiamethoxam results in increased lipid catabolic process], in Liver (PMID 30621503)
- Plant Extracts inhibits the reaction [[Thiamethoxam affects lipid catabolic process] which results in increased abundance of Malondialdehyde], in Testis (PMID 34181816)
- Thiamethoxam affects lipid catabolic process, in Testis (PMID 34181816)
- [Thiamethoxam affects lipid catabolic process] which results in increased abundance of Malondialdehyde, in Testis (PMID 34181816)
- Thiamethoxam results in increased lipid catabolic process, in Liver (PMID 30621503)
- fenugreek seed meal inhibits the reaction [Thiamethoxam results in increased lipid oxidation], in Heart (PMID 30520268)
- fenugreek seed meal inhibits the reaction [[Thiamethoxam results in increased lipid oxidation] which results in increased abundance of Malondialdehyde], in Heart (PMID 30520268)
- Polysaccharides inhibits the reaction [Thiamethoxam results in increased lipid oxidation], in Heart (PMID 30520268)
- Polysaccharides inhibits the reaction [[Thiamethoxam results in increased lipid oxidation] which results in increased abundance of Malondialdehyde], in Heart (PMID 30520268)
- Silymarin inhibits the reaction [[Thiamethoxam results in increased lipid oxidation] which results in increased abundance of Malondialdehyde], in Cerebral Cortex (PMID 36958429)
- Thiamethoxam results in increased lipid oxidation, in Heart (PMID 30520268)
- Thiamethoxam results in increased lipid oxidation, in Cerebral Cortex (PMID 36958429)
- [Thiamethoxam results in increased lipid oxidation] which results in increased abundance of Malondialdehyde, in Heart (PMID 30520268)
- [Thiamethoxam results in increased lipid oxidation] which results in increased abundance of Malondialdehyde, in Cerebral Cortex (PMID 36958429)
- [fenugreek seed meal results in increased abundance of Polysaccharides] inhibits the reaction [Thiamethoxam results in increased necrotic cell death], in Leukocytes (PMID 30621503)
- Thiamethoxam results in increased necrotic cell death, in Leukocytes (PMID 30621503)
- fenugreek seed meal inhibits the reaction [Thiamethoxam results in increased negative regulation of cell population proliferation], in Myoblasts, Cardiac, Cell Line (PMID 30520268)
- Polysaccharides inhibits the reaction [Thiamethoxam results in increased negative regulation of cell population proliferation], in Myoblasts, Cardiac, Cell Line (PMID 30520268)
- Thiamethoxam results in increased negative regulation of cell population proliferation, in Myoblasts, Cardiac, Cell Line (PMID 30520268)
- Plant Extracts inhibits the reaction [[Thiamethoxam affects nitric oxide metabolic process] which results in increased abundance of Nitric Oxide], in Serum (PMID 34181816)
- Thiamethoxam affects nitric oxide metabolic process, in Testis (PMID 34181816)
- [Thiamethoxam affects nitric oxide metabolic process] which results in increased abundance of Nitric Oxide, in Testis (PMID 34181816)
- fenugreek seed meal inhibits the reaction [Thiamethoxam results in increased positive regulation of apoptotic process], in Heart (PMID 30520268)
- Polysaccharides inhibits the reaction [Thiamethoxam results in increased positive regulation of apoptotic process], in Heart (PMID 30520268)
- Thiamethoxam results in increased positive regulation of apoptotic process, in Heart (PMID 30520268)
- fenugreek seed meal inhibits the reaction [Thiamethoxam results in increased positive regulation of glutathione peroxidase activity], in Heart, Cell Line (PMID 30520268)
- Polysaccharides inhibits the reaction [Thiamethoxam results in increased positive regulation of glutathione peroxidase activity], in Heart (PMID 30520268)
- Thiamethoxam results in increased positive regulation of glutathione peroxidase activity, in Heart (PMID 30520268)
- Thiamethoxam results in increased positive regulation of necrotic cell death, in Heart (PMID 30520268)
- fenugreek seed meal inhibits the reaction [Thiamethoxam results in increased positive regulation of transferase activity], in Plasma (PMID 30520268)
- Polysaccharides inhibits the reaction [Thiamethoxam results in increased positive regulation of transferase activity], in Plasma (PMID 30520268)
- Thiamethoxam results in increased positive regulation of transferase activity, in Plasma (PMID 30520268)
- fenugreek seed meal inhibits the reaction [Thiamethoxam results in increased protein oxidation], in Heart (PMID 30520268)
- Polysaccharides inhibits the reaction [Thiamethoxam results in increased protein oxidation], in Heart (PMID 30520268)
- Thiamethoxam results in increased protein oxidation, in Heart (PMID 30520268)
- [fenugreek seed meal results in increased abundance of Polysaccharides] inhibits the reaction [Thiamethoxam results in increased response to oxidative stress], in Liver (PMID 30621503)
- Thiamethoxam results in increased response to oxidative stress, in Liver (PMID 30621503)
- Plant Extracts inhibits the reaction [Thiamethoxam results in decreased superoxide dismutase activity], in Testis (PMID 34181816)
- Silymarin inhibits the reaction [Thiamethoxam results in decreased superoxide dismutase activity], in Cerebral Cortex (PMID 36958429)
- Thiamethoxam results in decreased superoxide dismutase activity, in Testis (PMID 34181816)
- Thiamethoxam results in decreased superoxide dismutase activity, in Cerebral Cortex (PMID 36958429)
- Plant Extracts inhibits the reaction [[Thiamethoxam affects testosterone biosynthetic process] which results in decreased abundance of Testosterone], in Serum (PMID 34181816)
- Thiamethoxam affects testosterone biosynthetic process, in Serum (PMID 34181816)
- [Thiamethoxam affects testosterone biosynthetic process] which results in decreased abundance of Testosterone, in Serum (PMID 34181816)
- fenugreek seed meal inhibits the reaction [Thiamethoxam results in decreased tissue homeostasis], in Heart (PMID 30520268)
- Polysaccharides inhibits the reaction [Thiamethoxam results in decreased tissue homeostasis], in Heart (PMID 30520268)
- Thiamethoxam results in decreased tissue homeostasis, in Heart (PMID 30520268)
- fenugreek seed meal inhibits the reaction [Thiamethoxam results in decreased triglyceride homeostasis], in Plasma (PMID 30520268)
- fenugreek seed meal inhibits the reaction [[Thiamethoxam results in decreased triglyceride homeostasis] which results in increased abundance of Triglycerides], in Plasma (PMID 30520268)
- Polysaccharides inhibits the reaction [Thiamethoxam results in decreased triglyceride homeostasis], in Plasma (PMID 30520268)
- Polysaccharides inhibits the reaction [[Thiamethoxam results in decreased triglyceride homeostasis] which results in increased abundance of Triglycerides], in Plasma (PMID 30520268)
- Thiamethoxam results in decreased triglyceride homeostasis, in Plasma (PMID 30520268)
- [Thiamethoxam results in decreased triglyceride homeostasis] which results in increased abundance of Triglycerides, in Plasma (PMID 30520268)
